Tripelennamine
Homo sapiens, Comparative Toxicogenomics Database, MeSH D014309

Tripelennamine results in decreased activity of protein:
- BCHE (PMID 236606)
- KCNH2 (PMID 28551711)

Interactions in context:
- Acetylcholine inhibits the reaction [Tripelennamine results in decreased activity of BCHE protein] (PMID 236606)
- Protons affects the reaction [Tripelennamine results in decreased activity of BCHE protein] (PMID 236606)
- Tripelennamine inhibits the reaction [SLC22A2 protein results in increased uptake of 4-(4-dimethylaminostyryl)-1-methylpyridinium] (PMID 21599003)
